DRAP1: pathway-derived functional interactions
Reactome functional interaction network. Organism: Homo sapiens.

DRAP1 inhibits (-) [inhibition] SMAD2, SMAD3, SMAD4.
DRAP1 is acted on by [expression control] EGR1.
DRAP1 is functionally linked, without direction, to [same complex, same reaction] FOXH1.